Organism: Bos taurus
Type: enzyme
EC: 1.1.1.105, 1.1.1.209, 1.1.1.239, 1.1.1.53, 1.1.1.62
General function: Lipid transport and metabolism
Specific function: NAD-dependent oxidoreductase with broad substrate specificity that shows both oxidative and reductive activity (in vitro). Has 17-beta-hydroxysteroid dehydrogenase activity towards various steroids (in vitro). Converts 5-alpha-androstan-3-alpha,17-beta-diol to androsterone and estradiol to estrone (in vitro). Has 3-alpha-hydroxysteroid dehydrogenase activity towards androsterone (in vitro). Has retinol dehydrogenase activity towards all-trans-retinol (in vitro). Can convert androsterone to epi-androsterone. Androsterone is first oxidized to 5-alpha-androstane-3,17-dione and then reduced to epi-andosterone. Can act on both C-19 and C-21 3-alpha-hydroxysteroids (By similarity).

Pathways:
Retinol Metabolism (SMP0087260)

Associated metabolites:
Estrone; Estradiol; Testosterone; Vitamin A; NAD; Retinal; Estrone sulfate; NADH; 17beta-Estradiol 3-sulfate

Protein: Hydroxysteroid 17-beta dehydrogenase 6 (gene HSD17B6, UniProt Q3T001, BMDBP00606)